Mathematical model for HIV, malaria and HIV-malaria co-infection.
Publication: Mathematical analysis of a model for HIV-malaria co-infection. | Mukandavire Z, Gumel AB, Garira W, Tchuenche JM | Mathematical biosciences and engineering : MBE , 4/ 2009 , Volume 6 , Issue 2 , pages: 333-362 , PubMed ID: 19364156 | Department of Applied Mathematics, National University of Science and Technology, Bulawayo, Zimbabwe. [e-mail removed] | A deterministic model for the co-interaction of HIV and malaria in a community is presented and rigorously analyzed. Two sub-models, namely the HIV-only and malaria-only sub-models, are considered first of all. Unlike the HIV-only sub-model, which has a globally-asymptotically stable disease-free equilibrium whenever the associated reproduction number is less than unity, the malaria-only sub-model undergoes the phenomenon of backward bifurcation, where a stable disease-free equilibrium co-exists with a stable endemic equilibrium, for a certain range of the associated reproduction number less than unity. Thus, for malaria, the classical requirement of having the associated reproduction number to be less than unity, although necessary, is not sufficient for its elimination. It is also shown, using centre manifold theory, that the full HIV-malaria co-infection model undergoes backward bifurcation. Simulations of the full HIV-malaria model show that the two diseases co-exist whenever their reproduction numbers exceed unity (with no competitive exclusion occurring). Further, the reduction in sexual activity of individuals with malaria symptoms decreases the number of new cases of HIV and the mixed HIV-malaria infection while increasing the number of malaria cases. Finally, these simulations show that the HIV-induced increase in susceptibility to malaria infection has marginal effect on the new cases of HIV and malaria but increases the number of new cases of the dual HIV-malaria infection.

Format: SBML (L2V4)

Annotations: isDescribedBy (1 statement); PubMed 19364156; hasPart (2 statements); Experimental Factor Ontology malaria; Experimental Factor Ontology HIV infection

This describes Mukandavire2009 - Model for HIV-Malaria co-infection (BioModels MODEL1805230001).